cumene hydroperoxide
Blattella germanica, Comparative Toxicogenomics Database, MeSH C007164

Interactions in context:
- GSTD1 protein affects the oxidation of cumene hydroperoxide (PMID 17331184)
